Organism: Homo sapiens

Regulation collected from pathway and interaction resources:
- FOXP3 (Forkhead box protein P3) regulates transcription of [this gene product] [HTRIdb; PMID 20554955]
- Binding partners, no direction known: CEP76 [HuRI, IntAct; PMID 25416956, 32296183]; PRKAR1A [HINT, HPRD, HuRI; PMID 12804576]; PRKAR1B [HINT, HuRI; PMID 33961781]; PRKAR2A [HINT, HPRD, HuRI; PMID 27102985, 33961781, 12672969]; PRKAR2B [HINT, HuRI, IntAct; PMID 33961781, 32296183]; ROPN1 [HuRI, IntAct; PMID 25416956, 32296183]; SPA17 [HINT, HuRI, IntAct; PMID 33961781, 25416956, 32296183]

Intercellular roles and location: intracellular, plasma membrane

Target: AKAP7
Identifier: O43687
Protein name: A-kinase anchor protein 7 isoforms alpha and beta